Pathway: methanofuran biosynthesis
Organism: Methanobrevibacter smithii (strain ATCC 35061 / DSM 861 / OCM 144 / PS)

Class: Cofactor biosynthesis

Member: Probable L-tyrosine/L-aspartate decarboxylase, gene mfnA (Msm_0987), UniProt A5ULW4, EC 4.1.1.11, 4.1.1.25
  L-tyrosine + H(+) = tyramine + CO2 [RHEA:14345]
  L-aspartate + H(+) = beta-alanine + CO2 [RHEA:19497]
  Cofactors: pyridoxal 5'-phosphate
  Function: Catalyzes the decarboxylation of L-tyrosine to produce tyramine for methanofuran biosynthesis. Can also catalyze the decarboxylation of L-aspartate to produce beta-alanine for coenzyme A (CoA) biosynthesis.
  Evidence for the pathway: by sequence model
Member: (5-formylfuran-3-yl)methyl phosphate synthase, gene mfnB (Msm_1628), UniProt A5UNQ5, EC 4.2.3.153
  2 D-glyceraldehyde 3-phosphate = 4-(hydroxymethyl)-2-furancarboxaldehyde phosphate + phosphate + 2 H2O [RHEA:43536]
  Evidence for the pathway: by sequence model
